Proposed schematic showing targets of edible bird's nest (EBN) action in the insulin signaling pathway
Edible Bird's Nest Prevents High Fat Diet-Induced Insulin Resistance in Rats. Zhang Yida, et al. J Diabetes Res. 2015;2015:760535. PMC4530265, Figure 8

Proposed schematic showing targets of edible bird's nest (EBN) action in the insulin signaling pathway. EBN prevents insulin resistance in high fat diet rats by influencing the transcriptional regulation of multiple genes.

Possible Homo sapiens genes, matched automatically to the figure's text: INSR, KCNJ11, GCK, MTOR, IRS2, PRKCZ, IKBKB
